a 1,3-diacyl-sn-glycerol + H2O = a 1-acyl-sn-glycerol + a fatty acid + H(+)
Rhea reaction RHEA:38503

Left side:
- a 1,3-diacyl-sn-glycerol [1,3-diacyl-sn-glycerol]: CHEBI:77272; formula C5H6O5R2, charge 0; SMILES [1*]C(=O)OC[C@@H](O)COC([2*])=O
- H2O [water]: CHEBI:15377; formula H2O, charge 0; SMILES O
Right side:
- a 1-acyl-sn-glycerol [1-acyl-sn-glycerol]: CHEBI:64683; formula C4H7O4R, charge 0; SMILES *C(=O)OC[C@@H](O)CO
- a fatty acid [fatty acid anion]: CHEBI:28868; formula CO2R, charge -1; SMILES *C(=O)[O-]
- H(+) [hydron]: CHEBI:15378; formula H, charge 1; SMILES [H+]
Reaction SMILES (left to right): [1*]C(=O)OC[C@@H](O)COC([2*])=O.[H]O[H]>>*C(=O)OC[C@@H](O)CO.*C(=O)[O-].[H+]
Status: approved, chemically balanced.

Enzymes curated in Swiss-Prot (6 proteins, 6 organisms):
- Bos taurus (Bovine): ABHD11, sn-1-specific diacylglycerol lipase ABHD11 (Q3SZ73; curator inference; PMID:17393225)
- Danio rerio (Zebrafish) (Brachydanio rerio): abhd11, sn-1-specific diacylglycerol lipase ABHD11 (Q6DRD9; by similarity)
- Homo sapiens (Human): ABHD11, sn-1-specific diacylglycerol lipase ABHD11 (Q8NFV4; by similarity)
- Mus musculus (Mouse): Abhd11, sn-1-specific diacylglycerol lipase ABHD11 (Q8K4F5; by similarity)
- Xenopus laevis (African clawed frog): abhd11, sn-1-specific diacylglycerol lipase ABHD11 (Q2TAP9; by similarity)
- Xenopus tropicalis (Western clawed frog) (Silurana tropicalis): abhd11, sn-1-specific diacylglycerol lipase ABHD11 (Q0V9K2; by similarity)

Literature: PMID:23066022
